SENP8: pathway-derived functional interactions
Reactome functional interaction network. Organism: Homo sapiens.

- SENP8 is functionally linked, without direction, to [same complex] NEDD8.